Pathway figure: Diagram showing some key features of AQP2 recycling
Paper: Sensing, signaling and sorting events in kidney epithelial cell physiology. Dennis Brown, et al. Traffic. ;10(3):275-284. PMC2896909, F2
Candidate Homo sapiens genes, from OCR of the figure and alias matching: PRKAR2A, PRKG1, PRKAR1B, MAPK14, FUT1, PRKAR1A, CLTA, MAPK8, MAL, CLTC, ACTB, PRKAR2B, MAPK3, VAMP2, PRKACG, MAPK9, AVPR2, PRKACB, MAPK10, PRKACA, CLTB, MAPK1, MAPK12, ACTA2, MAPK11, ACTA1, ACTG1, ACTG2, AQP2, MAPK13, ACTC1

Caption: Diagram showing some key features of AQP2 recycling. AQP2 recycles via a constitutive pathway through a trans-Golgi and/or the recycling endosome. Inhibiting clathrin-mediated endocytosis induces apical accumulation of AQP2 in a VP-independent manner. Upon VP interaction with the basolateral (V2R), cAMP elevation activates protein kinase A (PKA) and AQP2 phosphorylation increases on residues S256, S264 and S269. Increased activity of the soluble guanylyl cyclase (GC), for example via nitric oxide, also results in AQP2 phosphorylation and membrane accumulation. The MAP kinase pathway is essential for hypertonicity-induced AQP2 surface accumulation. AQP2 interacts with the SNARE regulatory protein Munc 18-2, and this interaction may be regulated by phosphorylation. Phosphorylated AQP2 at the plasma membrane is located in endocytosis-resistant domains; its interaction with hsc70, which is involved in clathrin-mediated endocytosis, is inhibited. Non-phosphorylated AQP2 interacts strongly with hsc70 and this may lead to AQP2 accumulation in clathrin coated pits, followed by endocytosis. MAL, the myeloid and lymphocyte associated protein, is also involved in AQP2 endocytosis by an as yet unknown mechanism. In addition, the actin cytoskeleton is centrally involved in AQP2 trafficking – actin depolymerization alone results in cell surface accumulation of AQP2 - but whether the endocytotic or exocytotic pathway is involved remains uncertain (Adapted from ref. ).
